# Diphenadione (INN)
KEGG drug D07136

Properties
- Formula: C23H16O3
- Exact mass: 340.1099
- Mol weight: 340.37

Efficacy
- Anticoagulant, Vitamin K antagonist

Targets
- VKORC1

Pathways of the targets
- Ubiquinone and other terpenoid-quinone biosynthesis (hsa00130)

Class
- Blood modifier agent
- DG01950  Antithrombotic agent
- DG01708  Coumarin anticoagulant
- DG01761  Phenindion type coumarin derivative

Classification
- Anatomical Therapeutic Chemical (ATC) classification > B BLOOD AND BLOOD FORMING ORGANS > B01 ANTITHROMBOTIC AGENTS > B01A ANTITHROMBOTIC AGENTS > B01AA Vitamin K antagonists > B01AA10 Diphenadione
- Drug groups > Blood modifier agent > DG01950  Antithrombotic agent > DG01708  Coumarin anticoagulant > DG01761  Phenindion type coumarin derivative
- Target-based classification of drugs > Enzymes > Oxidoreductases (EC1) > Vitamin-K-epoxide reductase > VKORC1

Comment
- Phenindione (indandione) derivative
- Same as: C18698
- ATC code: B01AA10

Cross-references
- CAS: 82-66-6
- PubChem: 51091475
- ChEBI: 81896
- LigandBox: D07136
- J-GLOBAL: J3.868G
